Induction, IKB inhibitory protein
Key event 145, AOP-Wiki

Level of organisation: Cellular
Cell type: eukaryotic cell
Component: process I-kappaB phosphorylation (GO:0007252), object NF-kappa-B inhibitor (PR:000003292), action increased
Upstream events: Increase, Glucocorticoid receptor activation
Downstream events: Inhibition, Nuclear factor kappa B (NF-kB)

Part of:
- Glucocorticoid Receptor Activation Leading to Increased Disease Susceptibility (AOP 14, as key event)